Left side:
- protoporphyrinogen IX [protoporphyrinogen(2−)]: CHEBI:57307; formula C34H38N4O4, charge -2; SMILES C=Cc1c2[nH]c(c1C)Cc1[nH]c(c(CCC(=O)[O-])c1C)Cc1[nH]c(c(C)c1CCC(=O)[O-])Cc1[nH]c(c(C)c1C=C)C2
- 3 x A [hydrogen acceptor]: CHEBI:13193; formula R, charge 0; SMILES *
Right side:
- protoporphyrin IX [protoporphyrin(2−)]: CHEBI:57306; formula C34H32N4O4, charge -2; SMILES C=CC1=C(C)c2cc3[nH]c(cc4nc(cc5[nH]c(cc1n2)c(C)c5CCC(=O)[O-])C(CCC(=O)[O-])=C4C)c(C)c3C=C
- 3 x AH2 [hydrogen donor]: CHEBI:17499; formula H2R, charge 0; SMILES [H]*[H]
Reaction SMILES (left to right): C=CC1=C2CC3=C(C)C(C=C)=C(CC4=C(C)C(CCC(=O)[O-])=C(CC5=C(CCC(=O)[O-])C(C)=C(CC(=C1C)N2)N5)N4)N3.*.*.*>>C=CC1=C(C)C2=N/C1=C\C1=C(C)C(CCC(=O)[O-])=C(/C=C3\N=C(/C=C4\N/C(=C\2)C(C=C)=C4C)C(C)=C3CCC(=O)[O-])N1.[H]*[H].[H]*[H].[H]*[H]
Status: approved, chemically balanced.

Enzymes curated in Swiss-Prot (5 proteins, 5 organisms):
- Cereibacter sphaeroides (strain ATCC 17023 / DSM 158 / JCM 6121 / CCUG 31486 / LMG 2827 / NBRC 12203 / NCIMB 8253 / ATH 2.4.1.) (Rhodobacter sphaeroides): RHOS4_28450, Protoporphyrinogen IX oxidase (Q53229; by similarity)
- Helicobacter pylori (strain ATCC 700392 / 26695) (Campylobacter pylori): HP_1484, Protoporphyrinogen IX oxidase (O26018; by similarity)
- Helicobacter pylori (strain J99 / ATCC 700824) (Campylobacter pylori J99): jhp_1377, Protoporphyrinogen IX oxidase (Q9ZJD5; by similarity)
- Rickettsia prowazekii (strain Madrid E): RP883, Protoporphyrinogen IX oxidase (Q9ZC85; by similarity)
- Synechocystis sp. (strain ATCC 27184 / PCC 6803 / Kazusa): hemJ, Protoporphyrinogen IX oxidase (P72793; curator inference; PMID:29925590)

Literature: PMID:29925590

These participants make up RHEA:62000: protoporphyrinogen IX + 3 A = protoporphyrin IX + 3 AH2
Gene Ontology function: GO:0070818 protoporphyrinogen oxidase activity
Cross-references: KEGG R12605
General form of 2 reaction(s):
- protoporphyrinogen IX + 3 O2 = protoporphyrin IX + 3 H2O2 (RHEA:25576)
- protoporphyrinogen IX + 3 a quinone = protoporphyrin IX + 3 a quinol (RHEA:65032)
